# Btd, biotinidase (Mus musculus)

Lipid-related gene in the LIPID MAPS Proteome Database (LMP004002). Gene ID 26363. UniProt Q8CIF4.

Synonyms: -
Alternate names: biotinidase; biotinase
Map Location: 14 B 14
EC Number: 3.5.1.12
Catalytic Activity: Biotin amide + H(2)O = biotin + NH(3).
Function: Catalytic release of biotin from biocytin, the product of biotin-dependent carboxylases degradation. {ECO:0000250}.
Similarity: Belongs to the carbon-nitrogen hydrolase superfamily. BTD/VNN family. {ECO:0000305}.
Similarity: Contains 1 CN hydrolase domain. {ECO:0000255 PROSITE- ProRule:PRU00054}.
Subcellular Location: Secreted, extracellular space {ECO:0000250}.
KEGG pathways: Biotin metabolism; Vitamin digestion and absorption
Reactome pathways: Biotin transport and metabolism
GO function: biotinidase activity (IMP)
GO process: biotin metabolic process (IMP)
GO component: apical part of cell (IDA); extracellular space (IEA); extracellular vesicular exosome (IEA); nucleolus (IDA); perikaryon (IDA)
Domains: Biotinidase, eukaryotic; Carbon-nitrogen hydrolase